Organism: Clostridium leptum DSM 753
Source: RegPrecise 3
Regulator type: RNA regulatory element
Size: 1 genes in 1 operons
Method: comparative genomics reconstruction; positions are relative to the first gene's start codon

Regulated operons:
Operon ribU
  Element: GCTGTCTTCGGGGCG... at -210 (score 119.7)
  ribU (CLOLEP_01531): Substrate-specific component RibU of riboflavin ECF transporter

Regulon: FMN regulon
Biological process: Riboflavin biosynthesis
Effector: Flavin mononucleotide
Regulator family: RF00050
Regulog: FMN - Clostridiaceae
